Dpm3, dolichyl-phosphate mannosyltransferase polypeptide 3 (Mus musculus)

Lipid-related gene in the LIPID MAPS Proteome Database (LMP004045). Gene ID 68563. UniProt Q9D1Q4.

Synonyms: 1110001H19Rik; AV117483
Alternate names: dolichol-phosphate mannosyltransferase subunit 3; DPM synthase subunit 3; MPD synthase subunit 3; DPM synthase complex subunit 3; mannose-P-dolichol synthase subunit 3; dolichol-phosphate mannose synthase subunit 3; dolichyl-phosphate beta-D-mannosyltransferase subunit 3
Map Location: 3 3 F2
Function: Stabilizer subunit of the dolichol-phosphate mannose (DPM) synthase complex; tethers catalytic subunit DPM1 to the ER. {ECO:0000250}.
Pathway: Protein modification; protein glycosylation.
Similarity: Belongs to the DPM3 family. {ECO:0000305}.
Subcellular Location: Endoplasmic reticulum membrane {ECO:0000250}; Multi-pass membrane protein {ECO:0000250}.
Subunit: Component of the dolichol-phosphate mannose (DPM) synthase complex composed of DPM1, DPM2 and DPM3; in the complex associated with DPM1 via its C-terminal domain and with DPM2 via its N-terminal portion. {ECO:0000250}.
KEGG pathways: Metabolic pathways; N-Glycan biosynthesis
Reactome pathways: Synthesis of dolichyl-phosphate mannose
GO function: dolichyl-phosphate beta-D-mannosyltransferase activity (IEA)
GO process: GPI anchor biosynthetic process (IEA); mannosylation (ISS); protein glycosylation (IEA); regulation of protein stability (IEA)
GO component: dolichol-phosphate-mannose synthase complex (ISS); integral component of endoplasmic reticulum membrane (ISS)
Domains: Dolichol-phosphate mannosyltransferase subunit 3